Organism: Mycobacterium sp. (strain JLS)

Member: Phosphoenolpyruvate carboxykinase [GTP], gene pckG (Mjls_0165), UniProt A3PSV1, EC 4.1.1.32
  oxaloacetate + GTP = phosphoenolpyruvate + GDP + CO2 [RHEA:10388]
  Cofactors: Mn(2+)
  Location: Cytoplasm
  Evidence for the pathway: by sequence model
Member: Triosephosphate isomerase, gene tpiA (Mjls_2446), UniProt A3PZA3, EC 5.3.1.1
  D-glyceraldehyde 3-phosphate = dihydroxyacetone phosphate [RHEA:18585]
  Location: Cytoplasm
  Function: Involved in the gluconeogenesis. Catalyzes stereospecifically the conversion of dihydroxyacetone phosphate (DHAP) to D-glyceraldehyde-3-phosphate (G3P).
  Evidence for the pathway: by sequence model

Pathway: gluconeogenesis (carbohydrate biosynthesis) in Mycobacterium sp. (strain JLS).
